Relations of Homo sapiens ZEB2 in Comparative Toxicogenomics Database, through Pathway Commons
Gene-to-gene relations here were derived automatically, often by joining two papers through a shared chemical. They need not mean that one gene acts on the other.

ZEB2 controls expression of ACTA2 [PMID 31348943]; CDH1 [PMID 31348943].
ZEB2 has its expression controlled by AKT1 [PMID 31348943]; INS [PMID 28628672]; NOG [PMID 27188386]; NOTCH1 [PMID 31348943]; SOD1 [PMID 27629361]; TGFB1 [PMID 30165855, 31697999, 35366062].
ZEB2 has its state changed by AQP7 [PMID 11972053, 32406909]; AQP9 [PMID 11972053, 19341753, 32406909]; AS3MT [PMID 28537708, 32406909]; CTSL [PMID 23968587, 32406909]; GSTO1 [PMID 16930657, 32406909]; PNP [PMID 12928150, 19248796, 32406909]; SLCO1B1 [PMID 16479312, 32406909].
ZEB2 is affected by (+)-schisandrin B [PMID 31697999]; (-)-demecolcine [PMID 23649840]; 17beta-estradiol [PMID 30165855]; 3-Nitrobenzanthrone [PMID 34036453]; 3-isobutyl-1-methyl-7H-xanthine [PMID 28628672]; 4,4'-sulfonyldiphenol [PMID 31601247]; 7,12-dimethyltetraphene [PMID 29663660]; Aroclor 1254 [PMID 16934159]; Arsenic [PMID 18414638]; FR900359 [PMID 37730182]; N(alpha)-methyl-L-tryptophan [PMID 31054353]; Resveratrol [PMID 23557933, 26934322]; Silver [PMID 26551752, 27131904]; Zinc deficiency [PMID 16979875]; acrolein [PMID 32699268]; acrylamide [PMID 32763439]; aflatoxin B1 [PMID 27153756]; all-trans-retinoic acid [PMID 21934132, 33167477]; alpha-pinene [PMID 32699268]; antimycin A [PMID 33512557]; aristolochic acid A [PMID 33212167]; arsenite(3-) [PMID 32406909]; benzo[a]pyrene [PMID 27901495, 30659931, 32234424]; bisphenol A [PMID 31601247]; bisphenol F [PMID 28628672].
ZEB2 is affected by cholesterol [PMID 33393692]; cisplatin [PMID 27392435, 27594783, 30871063]; deguelin [PMID 33512557]; deoxynivalenol [PMID 26763390]; dexamethasone [PMID 28628672]; dimethyl sulfoxide [PMID 35366062]; dorsomorphin [PMID 27188386]; doxorubicin [PMID 29803840]; endosulfan [PMID 32413665]; formaldehyde [PMID 23649840]; indometacin [PMID 28628672]; levonorgestrel [PMID 19074003]; mercury dibromide [PMID 26272509, 27188386]; methylmercury chloride [PMID 28001369]; ozone [PMID 32699268]; p-chloromercuribenzoic acid [PMID 26272509, 27188386]; paracetamol [PMID 29067470]; perfluorononanoic acid [PMID 32588087]; phenylmercury acetate [PMID 26272509, 27188386]; phorbol 13-acetate 12-myristate [PMID 16979875]; picoxystrobin [PMID 33512557]; poly(ethylene glycol) [PMID 24888373]; pyrimidifen [PMID 33512557]; quercetin [PMID 33070227]; rotenone [PMID 33512557].
ZEB2 is affected by silicon dioxide [PMID 25895662]; silver molecular entity [PMID 29703973]; sodium arsenite [PMID 21292642, 37269932]; streptozocin; sulforaphane [PMID 26833863]; sunitinib [PMID 31533062]; testosterone undecanoate [PMID 19074003]; thifluzamide [PMID 33512557]; troglitazone [PMID 19140230]; valproic acid [PMID 23179753, 24383497, 24935251, 27188386, 28001369]; volatile organic compound [PMID 32699268].
ZEB2 is in a complex with G3BP1.